Possible Homo sapiens genes, matched automatically to the figure's text: STAT3, MTOR, JAK2
Possible Mus musculus genes, matched automatically to the figure's text: Stat3, Mtor, Ltp, Jak2

Caption: Relationship between middle-age obesity, glutamate excitotoxicity and increased risk of Alzheimer’s disease. In normal conditions, NMDA signaling and leptin receptor signal merge, exerting neuroprotective effects on cells. On the other hand, leptin resistance impairs this pathway. Moreover, Aβ causes an increase of glutamate levels and this leads to a dysfunction in extrasynaptic NMDAR, a decrease in LTP and mitochondrial alterations.
Paper: Obesity as a Risk Factor for Alzheimer’s Disease: Implication of Leptin and Glutamate. Ana Lloret, et al. Front Neurosci. 2019;13:508. PMC6540965, F2
Pathway figure: Relationship between middle-age obesity, glutamate excitotoxicity and increased risk of Alzheimer’s disease
